tetrahydrofolate biosynthesis (PWY-6614)

Organism: Pseudomonas aeruginosa PAO1
Source: PAMDB

Proteins
Dihydrofolate reductase (folA, PA0350); Dihydropteroate synthase (folP, PA4750)

Metabolites
Hydrogen ion; ADP; ATP; NADPH; NADP+; phosphate; diphosphate; L-glutamate; 4-aminobenzoate; 6-Hydroxymethyl-dihydropterin pyrophosphate; 7,8-dihydropteroate; 7,8-dihydrofolate monoglutamate